Reaction: PMF (MNXM01) [side 1] + 2-aminogalactopyranose (MNXM34882) [side 1] = PMF (MNXM01) [side 2] + 2-aminogalactopyranose (MNXM34882) [side 2]
Mass and charge balanced. Transport between compartments.
Compounds:
- PMF (MNXM01; mnx:PMF), H, charge 1, SMILES [H+]
- 2-aminogalactopyranose (MNXM34882; metacycM:CPD0-1299), C6H14NO5, charge 1, SMILES [NH3+][C@@H]1O[C@H](CO)[C@H](O)[C@H](O)[C@H]1O

The same reaction in each source database:
- ModelSEED: H+ [outside] + 2-aminogalactopyranose [outside] = H+ [inside] + 2-aminogalactopyranose [inside]

Names: TRANS-RXNAVI-26524.ce.brachyexp.CPD0-1299_CPD0-1299

Source identifiers: ModelSEED rxn29632
MetaNetX MNXR178918
